MNXR172709: L-iditol 2-dehydrogenase

Reaction: NADH + Unknown = (R)-1,2,10-Decantriol + NAD(+)
Not balanced or not checked.
EC numbers: 1.1.1.14 (L-iditol 2-dehydrogenase)

The same reaction in each source database:
- SABIO-RK 14902: NAD+ + (R)-1,2,10-Decantriol = Unknown + NADH + H+
